Pathway figure: Novel patho-biotechnological vaccine development against Johne disease
Paper: Development of a novel oral vaccine against Mycobacterium avium paratuberculosis and Johne disease. C Johnston, et al. Bioeng Bugs. 2010 May-Jun;1(3):155-163. PMC3026420, Figure 3
Text mining of the figure suggests these Homo sapiens genes: CD8B, CD8A, CD4

Caption: Novel patho-biotechnological vaccine development against Johne disease. A Lactobacillus strain, harbouring an expression vector encoding MAP antigens, will be equipped with an internalin from Listeria which will allow translocation across the epithelial barrier and subsequent phagocytosis by macrophages (A). In a similar manner to Listeria within the phagosome, a number of lactobacilli will be lysed allowing presentation of the expressed MAP antigens via the MHC class II pathway to stimulate strong CD4+ immune responses (B and C). Heterologously expressed listeriolysin O, from Listeria monocytogenes, will allow the Lactobacillus strain to escape the phagosome. (D) Expression of MAP antigens within the macrophage cytosol will stimulate strong CD8+ immune responses through the MHC class I pathway (E).
